Pathway figure: Schematic model of novel cytoprotective mechanisms in response to oxidative stress in Beta-thalassemic (Beta-thal) erythroid precursors
Paper: Oxidative Stress and β-Thalassemic Erythroid Cells behind the Molecular Defect. Lucia De Franceschi, et al. Oxid Med Cell Longev. 2013;2013:985210. PMC3800594, Figure 2
Text mining of the figure suggests these Homo sapiens genes: ATF4, EIF2A, PRDX2

Caption: Schematic model of novel cytoprotective mechanisms in response to oxidative stress in β-thalassemic (β-thal) erythroid precursors. In β-thalassemic erythropoiesis the radical oxidative species (ROS) induces peroxiredoxin-2 (PRDX2) expression. In the early stage of β-thalassemic erythropoiesis, ROS and heme levels are both increased and PRDX2 acts on both targets; in more mature cells, when ROS levels are still high and heme levels are reduced, ROS might become the PRDX2 major target (see text for details). ROS promotes HRI activation, which requires the heat shock proteins 70 and 90 (HSP70,-90). HRI activation results in phosphorylation of the α-subunit of eIF2, an important regulatory translation initiating factor, which inhibits the α-, β-globin chain synthesis and activates the Atf4 pathway towards redox genes such as heme-oxygenase-1 (ho-1), glutathione S-transferase (gst), and NAD(P)H quinone oxidoreductase 1 (Nqo1). The upregulation of these genes in combination with the decrease in α-, β-globin chain synthesis might beneficially affect the ineffective erythropoiesis of β-thalassemia. The α chains (AHSP, α hemoglobin-stabilizing protein) is another cytoprotective system, which partially protects the erythroid precursors from the α chain excess. AHSP binds free α-globin chains, stabilizing their structure. AHSP prevents their precipitation and might be important in β-thalassemic erythropoiesis characterized by unbalance in globin chain synthesis.
